MNXR169799: reaction in the MetaNetX namespace

Reaction: diphosphate + 5,6-epoxy-(8Z,11Z,14Z)-eicosatrienoyl-CoA + AMP = ATP + 5,6-epoxy-(8Z,11Z,14Z)-eicosatrienoate + CoA
Mass and charge balanced.
Compounds:
- diphosphate (MNXM11; chebi:33019), HO7P2, charge -3, SMILES [H]OP(=O)([O-])OP(=O)([O-])[O-]
- 5,6-epoxy-(8Z,11Z,14Z)-eicosatrienoyl-CoA (MNXM163209; chebi:136351), C41H62N7O18P3S, charge -4, SMILES CCCCC/C=C\C/C=C\C/C=C\CC1OC1CCCC(=O)SCCNC(=O)CCNC(=O)[C@H](O)C(C)(C)COP(=O)([O-])OP(=O)([O-])OC[C@H]1O[C@@H](N2C=NC3=C2N=CN=C3N)[C@H](O)[C@@H]1OP(=O)([O-])[O-]
- AMP (MNXM728294; chebi:456215), C10H12N5O7P, charge -2, SMILES NC1=NC=NC2=C1N=CN2[C@@H]1O[C@H](COP(=O)([O-])[O-])[C@@H](O)[C@H]1O
- ATP (MNXM3; chebi:30616), C10H12N5O13P3, charge -4, SMILES NC1=NC=NC2=C1N=CN2[C@@H]1O[C@H](COP(=O)([O-])OP(=O)([O-])OP(=O)([O-])[O-])[C@@H](O)[C@H]1O
- 5,6-epoxy-(8Z,11Z,14Z)-eicosatrienoate (MNXM6120; chebi:131992), C20H31O3, charge -1, SMILES CCCCC/C=C\C/C=C\C/C=C\CC1OC1CCCC(=O)[O-]
- CoA (MNXM727276; chebi:57287), C21H32N7O16P3S, charge -4, SMILES CC(C)(COP(=O)([O-])OP(=O)([O-])OC[C@H]1O[C@@H](N2C=NC3=C2N=CN=C3N)[C@H](O)[C@@H]1OP(=O)([O-])[O-])[C@@H](O)C(=O)NCCC(=O)NCCS

The same reaction in each source database:
- Rhea 52088: 5,6-epoxy-(8Z,11Z,14Z)-eicosatrienoate + ATP + CoA = 5,6-epoxy-(8Z,11Z,14Z)-eicosatrienoyl-CoA + AMP + diphosphate
